2-aminoethoxydiphenyl borate
Mammalia, Comparative Toxicogenomics Database, MeSH C109986

2-aminoethoxydiphenyl borate results in decreased activity of protein:
- ITPR1 (PMID 15326217)
